Triacylglycerol degradation in Ictidomys tridecemlineatus (Thirteen-lined ground squirrel) (Spermophilus tridecemlineatus)

Class: Glycerolipid metabolism

Member: Hormone-sensitive lipase, gene LIPE, UniProt Q9R101, EC 3.1.1.79, 3.1.1.23
  a diacylglycerol + H2O = a monoacylglycerol + a fatty acid + H(+) [RHEA:32731]
  a triacylglycerol + H2O = a diacylglycerol + a fatty acid + H(+) [RHEA:12044]
  a monoacylglycerol + H2O = glycerol + a fatty acid + H(+) [RHEA:15245]
  Hydrolyzes glycerol monoesters of long-chain fatty acids.
  1,2,3-tri-(9Z-octadecenoyl)-glycerol + H2O => 1,2-di-(9Z-octadecenoyl)-glycerol + (9Z)-octadecenoate + H(+) [RHEA:38379]
  2,3-di-(9Z)-octadecenoyl-sn-glycerol + H2O => 2-(9Z-octadecenoyl)-glycerol + (9Z)-octadecenoate + H(+) [RHEA:38383]
  cholesteryl (9Z-octadecenoate) + H2O => cholesterol + (9Z)-octadecenoate + H(+) [RHEA:33875]
  1,2,3-tri-(9Z-octadecenoyl)-glycerol + H2O => di-(9Z)-octadecenoylglycerol + (9Z)-octadecenoate + H(+) [RHEA:38575]
  all-trans-retinyl hexadecanoate + H2O => all-trans-retinol + hexadecanoate + H(+) [RHEA:13933]
  1,2-di-(9Z-octadecenoyl)-glycerol + H2O => (9Z-octadecenoyl)-glycerol + (9Z)-octadecenoate + H(+) [RHEA:38455]
  2-(5Z,8Z,11Z,14Z-eicosatetraenoyl)-glycerol + H2O => glycerol + (5Z,8Z,11Z,14Z)-eicosatetraenoate + H(+) [RHEA:26132]
  1-(9Z-octadecenoyl)-glycerol + H2O => glycerol + (9Z)-octadecenoate + H(+) [RHEA:38487]
  2-(9Z-octadecenoyl)-glycerol + H2O => glycerol + (9Z)-octadecenoate + H(+) [RHEA:38491]
  1-O-hexadecyl-2-acetyl-sn-glycerol + H2O => 1-O-hexadecyl-sn-glycerol + acetate + H(+) [RHEA:38563]
  1,2-di-(9Z-octadecenoyl)-sn-glycerol + H2O => (9Z-octadecenoyl)-glycerol + (9Z)-octadecenoate + H(+) [RHEA:39935]
  1,3-di-(9Z-octadecenoyl)-glycerol + H2O => 1-(9Z-octadecenoyl)-glycerol + (9Z)-octadecenoate + H(+) [RHEA:39939]
  1,2-di-(9Z-octadecenoyl)-glycerol + H2O => 2-(9Z-octadecenoyl)-glycerol + (9Z)-octadecenoate + H(+) [RHEA:38659]
  Location: Cell membrane. Membrane, caveola. Cytoplasm, cytosol. Lipid droplet
  Function: Lipase with broad substrate specificity, catalyzing the hydrolysis of triacylglycerols (TAGs), diacylglycerols (DAGs), monoacylglycerols (MAGs), cholesteryl esters and retinyl esters (By similarity). Shows a preferential hydrolysis of DAGs over TAGs and MAGs (By similarity). Preferentially hydrolyzes fatty acid (FA) esters at the sn-3 position of the glycerol backbone in DAGs and FA esters at the sn-1 and sn-2 positions of the glycerol backbone in TAGs (By similarity). Catalyzes the hydrolysis of 2-arachidonoylglycerol, an endocannabinoid and of 2-acetyl monoalkylglycerol ether, the penultimate precursor of the pathway for de novo synthesis of platelet-activating factor (By similarity). In adipose tissue and heart, it primarily hydrolyzes stored triglycerides to free fatty acids, while in steroidogenic tissues, it principally converts cholesteryl esters to free cholesterol for steroid hormone production (By similarity).
